Dactinomycin
Mus musculus, Comparative Toxicogenomics Database, MeSH D003609

Dactinomycin results in decreased expression of mRNA:
- Fos, Jun, Myc (PMID 11353138)
- Agrp (PMID 32575098)
- Cyp1b1 (PMID 11577022)
- Fosl1 (PMID 14565943)

Dactinomycin results in increased cleavage of protein:
- Casp9 (PMID 26670606)

Dactinomycin results in decreased stability of mRNA:
- Ccnd1 (PMID 15610522)

Dactinomycin results in increased stability of mRNA:
- Cyp2a5 (PMID 12754101)

Dactinomycin affects the localization of protein:
- Hnrnpa1 (PMID 12754101)

Dactinomycin results in increased degradation of mRNA:
- Ptgs2 (PMID 23639288)

Dactinomycin results in increased activity of protein:
- Top1 (PMID 2164630)

Interactions in context:
- Dactinomycin inhibits the reaction [bisphenol A results in increased expression of AGRP mRNA] (PMID 32575098)
- ARNT protein promotes the reaction [Dactinomycin inhibits the reaction [Tetrachlorodibenzodioxin results in increased degradation of AHR protein]] (PMID 16226227)
- Dactinomycin inhibits the reaction [Tetrachlorodibenzodioxin results in decreased expression of AHR protein] (PMID 25637755)
- Dactinomycin inhibits the reaction [Tetrachlorodibenzodioxin results in increased degradation of AHR protein] (PMID 16226227)
- [Dactinomycin co-treated with Alpha-Amanitin] inhibits the reaction [Estradiol results in increased expression of AICDA mRNA] (PMID 19139166)
- PLD2 protein promotes the reaction [Dactinomycin results in increased phosphorylation of and results in increased activity of AKT1 protein] (PMID 14640974)
- Dactinomycin inhibits the reaction [Ethanol results in increased expression of ATG7 protein] (PMID 24095927)
- Dactinomycin promotes the reaction [BAK1 protein binds to BAK1 protein] (PMID 26670606)
- Dactinomycin promotes the reaction [BAX protein binds to BAX protein] (PMID 26670606)
- Dactinomycin inhibits the reaction [sodium arsenite results in increased expression of BCL2L11 mRNA] (PMID 16166651)
- Dactinomycin inhibits the reaction [Ethanol results in increased expression of BECN1 protein] (PMID 24095927)
- Dactinomycin inhibits the reaction [sodium arsenite results in increased expression of BID mRNA] (PMID 16166651)
- [Dactinomycin co-treated with TNF protein] results in increased expression of BNIP3 mRNA (PMID 11592958)
- Dactinomycin inhibits the reaction [Ethanol results in increased expression of BNIP3 protein] (PMID 24095927)
- Dactinomycin inhibits the reaction [manganese chloride results in increased expression of BNIP3 protein] (PMID 19442826)
- Dactinomycin results in increased cleavage of and results in increased activity of CASP3 protein (PMID 26670606)
- CDKN1B protein affects the reaction [Dactinomycin results in increased degradation of PTGS2 mRNA] (PMID 23639288)
- Dactinomycin inhibits the reaction [Reactive Oxygen Species results in increased expression of CSF2 protein] (PMID 11752025)
- Dactinomycin inhibits the reaction [Benzo(a)pyrene results in increased expression of CYP1A1 mRNA] (PMID 11577022)
- Dactinomycin inhibits the reaction [beta-Naphthoflavone results in increased expression of CYP1A1 mRNA] (PMID 26318284)
- Dactinomycin inhibits the reaction [Cadmium Chloride results in increased expression of CYP1A1 mRNA] (PMID 17606337)
- Dactinomycin inhibits the reaction [chromium trioxide results in increased expression of CYP1A1 mRNA] (PMID 17606337)
- Dactinomycin inhibits the reaction [Copper results in increased expression of CYP1A1 mRNA] (PMID 16093525)
- Dactinomycin inhibits the reaction [Lead results in increased expression of CYP1A1 mRNA] (PMID 16093525)
- Dactinomycin inhibits the reaction [Mercury results in increased expression of CYP1A1 mRNA] (PMID 16093525)
- Dactinomycin inhibits the reaction [SB 203580 results in increased expression of CYP1A1 mRNA] (PMID 21732638)
- Dactinomycin inhibits the reaction [sodium arsenite results in increased expression of CYP1A1 mRNA] (PMID 17606337)
- Dactinomycin inhibits the reaction [Tetrachlorodibenzodioxin results in increased expression of CYP1A1 mRNA] (PMID 17606337, 21732638, 26318284)
- Dactinomycin inhibits the reaction [tetrandrine results in increased expression of CYP1A1 mRNA] (PMID 26640276)
- Dactinomycin inhibits the reaction [tetrandrine results in increased expression of CYP1A1 protein] (PMID 26640276)
- Dactinomycin promotes the reaction [benz(a)anthracene results in increased expression of CYP1A1 mRNA] (PMID 1934297)
- Dactinomycin promotes the reaction [Cycloheximide results in increased expression of CYP1A1 mRNA] (PMID 1934297)
- Dactinomycin inhibits the reaction [Benzo(a)pyrene results in increased expression of CYP1B1 mRNA] (PMID 11577022)
- Dactinomycin affects the reaction [HNRNPA1 protein binds to CYP2A5 mRNA] (PMID 12754101)
- Dactinomycin inhibits the reaction [Cyclic AMP results in increased expression of CYP2A5 mRNA] (PMID 12754101)
- Dactinomycin inhibits the reaction [Phenobarbital results in increased expression of CYP2A5 mRNA] (PMID 12754101)
- Dactinomycin inhibits the reaction [Phenobarbital results in increased expression of CYP2B10 mRNA] (PMID 9007836)
- Dactinomycin inhibits the reaction [Tetrachlorodibenzodioxin results in increased expression of CYP2S1 mRNA] (PMID 17277313)
- Dactinomycin inhibits the reaction [Norepinephrine results in increased expression of ELOVL3 mRNA] (PMID 17726147)
- Dactinomycin inhibits the reaction [Rosiglitazone results in increased expression of ELOVL3 mRNA] (PMID 17726147)
- Dactinomycin inhibits the reaction [beryllium sulfate results in increased expression of FOS mRNA] (PMID 11568973)
- Dactinomycin inhibits the reaction [Cadmium Chloride results in increased expression of FOS mRNA] (PMID 11353138)
- Dactinomycin inhibits the reaction [Particulate Matter results in increased expression of FOSL1 mRNA] (PMID 14565943)
- Dactinomycin inhibits the reaction [Vehicle Emissions results in increased expression of FOSL1 mRNA] (PMID 14565943)
- Dactinomycin inhibits the reaction [Lead results in increased expression of GSTA1 mRNA] (PMID 16243960)
- Dactinomycin inhibits the reaction [Mercury results in increased expression of GSTA1 mRNA] (PMID 16243960)
- Dactinomycin inhibits the reaction [Tetrachlorodibenzodioxin results in increased expression of GSTA1 mRNA] (PMID 16243960)
- Dactinomycin inhibits the reaction [fisetin results in increased expression of HMOX1 protein] (PMID 30076913)
- Dactinomycin inhibits the reaction [puerarin results in increased expression of HMOX1 mRNA] (PMID 20060010)
- Dactinomycin inhibits the reaction [puerarin results in increased expression of HMOX1 protein] (PMID 20060010)
- Dactinomycin inhibits the reaction [Quercetin results in increased expression of HMOX1 protein] (PMID 15876423)
- Dactinomycin inhibits the reaction [Triterpenes analog results in increased expression of HMOX1 protein] (PMID 25239868)
- Dactinomycin promotes the reaction [Dronabinol results in decreased activity of HTR3A protein] (PMID 20800662)
- IGF1 protein results in decreased susceptibility to Dactinomycin (PMID 9525472)
- Dactinomycin inhibits the reaction [Zymosan results in increased expression of IL10 mRNA] (PMID 17458858)
- Dactinomycin inhibits the reaction [Glucose results in increased secretion of IL17A protein] (PMID 18310510)
- Dactinomycin inhibits the reaction [IL1B protein results in decreased expression of THRA mRNA] (PMID 17641275)
- Dactinomycin inhibits the reaction [IL1B protein results in decreased expression of THRA mRNA alternative form] (PMID 17641275)
- Dactinomycin inhibits the reaction [[[Dexamethasone co-treated with INS protein co-treated with 1-Methyl-3-isobutylxanthine] co-treated with Alitretinoin] results in increased expression of SLC27A1 mRNA] (PMID 10777552)
- Dactinomycin inhibits the reaction [beryllium sulfate results in increased expression of JUN mRNA] (PMID 11568973)
- Dactinomycin inhibits the reaction [Cadmium Chloride results in increased expression of JUN mRNA] (PMID 11353138)
- Dactinomycin inhibits the reaction [Ethanol results in increased expression of MAP1LC3B protein] (PMID 24095927)
- PLD2 protein promotes the reaction [Dactinomycin results in increased phosphorylation of and results in increased activity of MAPK1 protein] (PMID 14640974)
- PLD2 protein promotes the reaction [Dactinomycin results in increased phosphorylation of and results in increased activity of MAPK3 protein] (PMID 14640974)
- Dactinomycin inhibits the reaction [Buthionine Sulfoximine promotes the reaction [Paraquat results in increased expression of MT1 mRNA]] (PMID 8966720)
- Dactinomycin inhibits the reaction [Paraquat results in increased expression of MT1 mRNA] (PMID 8966720)
- Dactinomycin inhibits the reaction [Cadmium Chloride results in increased expression of MYC mRNA] (PMID 11353138)
- [nickel chloride co-treated with Dactinomycin] results in increased stability of NDRG1 mRNA (PMID 10646848)
- [Oxygen deficiency co-treated with Dactinomycin] results in increased stability of NDRG1 mRNA (PMID 10646848)
- Dactinomycin inhibits the reaction [Estradiol results in increased expression of NPPC mRNA] (PMID 9435603)
- Dactinomycin inhibits the reaction [Biological Products results in increased expression of NQO1 mRNA] (PMID 22570534)
- Dactinomycin inhibits the reaction [Itraconazole results in increased expression of NQO1 mRNA] (PMID 17923278)
- Dactinomycin inhibits the reaction [Ketoconazole results in increased expression of NQO1 mRNA] (PMID 17923278)
- Dactinomycin inhibits the reaction [Lead results in increased expression of NQO1 mRNA] (PMID 16243960)
- Dactinomycin inhibits the reaction [Mercury results in increased expression of NQO1 mRNA] (PMID 16243960)
- Dactinomycin inhibits the reaction [Tetrachlorodibenzodioxin results in increased expression of NQO1 mRNA] (PMID 16243960, 18474416)
- Dactinomycin promotes the reaction [Chromium inhibits the reaction [Tetrachlorodibenzodioxin results in increased expression of NQO1 mRNA]] (PMID 18474416)
- Dactinomycin inhibits the reaction [Bucladesine results in decreased expression of NR0B1 mRNA] (PMID 18787026)
- Dactinomycin inhibits the reaction [Tetradecanoylphorbol Acetate results in decreased expression of NR0B1 mRNA] (PMID 18787026)
- Dactinomycin inhibits the reaction [Dexamethasone affects the localization of NR3C1 protein] (PMID 21569845)
- Dactinomycin inhibits the reaction [Dexamethasone binds to NR3C1 protein] (PMID 21569845)
- Dactinomycin inhibits the reaction [Dexamethasone results in increased degradation of NR3C1 protein] (PMID 21569845)
- PLD2 protein inhibits the reaction [Dactinomycin results in increased cleavage of PARP1 protein] (PMID 14640974)
- PLD2 protein inhibits the reaction [Dactinomycin results in increased cleavage of PRKCD protein] (PMID 14640974)
- PLD2 protein promotes the reaction [Dactinomycin results in increased phosphorylation of and results in increased activity of RPS6KB1 protein] (PMID 14640974)
- Dactinomycin inhibits the reaction [sodium arsenate results in increased expression of PRDX1 mRNA] (PMID 11796722)
- Dactinomycin inhibits the reaction [sodium arsenate results in increased expression of PRDX1 protein] (PMID 11796722)
- Dactinomycin inhibits the reaction [PRL protein results in increased expression of SLC30A2 mRNA] (PMID 19494234)
- Dactinomycin inhibits the reaction [nickel chloride results in increased expression of PTGS2 protein] (PMID 17065197)
- Dactinomycin inhibits the reaction [nickel sulfide results in increased expression of PTGS2 protein] (PMID 17065197)
- Dactinomycin inhibits the reaction [TNF protein results in increased expression of PTGS2 mRNA] (PMID 9576062)
- Dactinomycin inhibits the reaction [cytotoxic necrotizing factor type 1 results in increased expression of RHOB mRNA] (PMID 23732113)
- Dactinomycin inhibits the reaction [cytotoxic necrotizing factor type 1 results in increased expression of RHOB protein] (PMID 23732113)
- TAF15 mRNA inhibits the reaction [Dactinomycin results in decreased expression of SIRT1 mRNA] (PMID 35307376)
- Dactinomycin inhibits the reaction [N,N,N',N'-tetrakis(2-pyridylmethyl)ethylenediamine results in increased expression of SLC39A10 mRNA] (PMID 21738690)
- Dactinomycin inhibits the reaction [Zinc deficiency results in increased expression of SLC39A4 mRNA] (PMID 18020946)
- Dactinomycin inhibits the reaction [Zinc results in decreased expression of SLC39A4 mRNA] (PMID 18020946)
- Dactinomycin inhibits the reaction [Cadmium results in increased expression of SLC40A1 mRNA] (PMID 20090884)
- Dactinomycin inhibits the reaction [Cycloheximide results in increased expression of SOCS3 mRNA] (PMID 23237828)
- Dactinomycin inhibits the reaction [polysaccharide-K results in increased expression of SOD2] (PMID 11154046)
- Dactinomycin inhibits the reaction [Ethanol results in decreased expression of SQSTM1 protein] (PMID 24095927)
- Dactinomycin inhibits the reaction [Tetrachlorodibenzodioxin results in increased expression of TIPARP mRNA] (PMID 12147270)
- Dactinomycin promotes the reaction [2-amino-1-methyl-6-phenylimidazo(4,5-b)pyridine inhibits the reaction [lipoteichoic acid results in increased expression of TNF mRNA]] (PMID 18845389)
- Dactinomycin inhibits the reaction [beta-Naphthoflavone results in increased expression of UBE2L3 mRNA] (PMID 26318284)
- Dactinomycin inhibits the reaction [Tetrachlorodibenzodioxin results in increased expression of UBE2L3 mRNA] (PMID 26318284)
- Dactinomycin inhibits the reaction [Lipopolysaccharides results in increased expression of VCAM1 protein] (PMID 12892526)

Effects on cell and tissue processes:
- Dactinomycin inhibits the reaction [Azacitidine results in increased apoptotic DNA fragmentation], in Thymocytes, Cells, Cultured (PMID 7686540)
- Dactinomycin inhibits the reaction [Cytarabine results in increased apoptotic DNA fragmentation], in Thymocytes, Cells, Cultured (PMID 7686540)
- Dactinomycin results in increased apoptotic DNA fragmentation, in Mast Cells, Cell Line (PMID 9378990)
- Dactinomycin results in increased apoptotic DNA fragmentation, in Macrophages (PMID 1696946)
- Dactinomycin results in increased apoptotic DNA fragmentation, in T-Lymphocytes (PMID 1696946)
- [FAS co-treated with Dactinomycin] affects apoptotic DNA fragmentation, in Mast Cells, Cell Line (PMID 9378990)
- CASP3 protein affects the reaction [[TNF protein co-treated with Dactinomycin] results in increased apoptotic process], in Hepatocytes, Cells, Cultured (PMID 10358093)
- Colchicine inhibits the reaction [[TNF protein co-treated with Dactinomycin] results in increased apoptotic process], in Hepatocytes, Cells, Cultured (PMID 10675359)
- [Dactinomycin co-treated with TNF protein] results in increased apoptotic process, in Hepatocytes, Cells, Cultured (PMID 9797379)
- [Dactinomycin co-treated with TNF] results in increased apoptotic process, in Hepatocytes (PMID 9317155)
- [Dactinomycin co-treated with TNF] results in increased apoptotic process, in Cell Line, Tumor (PMID 9317155)
- Dactinomycin inhibits the reaction [Azacitidine results in increased apoptotic process], in Thymocytes, Cells, Cultured (PMID 1282508, 7686540)
- Dactinomycin inhibits the reaction [Cytarabine results in increased apoptotic process], in Thymocytes, Cells, Cultured (PMID 1282508)
- Dactinomycin inhibits the reaction [Dexamethasone results in increased apoptotic process], in Hematopoietic Stem Cells (PMID 7969078)
- Dactinomycin inhibits the reaction [Dexamethasone results in increased apoptotic process], in Thymus Gland, Hematopoietic Stem Cells (PMID 21569845)
- Dactinomycin promotes the reaction [Cytarabine results in increased apoptotic process], in Thymocytes, Cells, Cultured (PMID 7686540)
- Dactinomycin promotes the reaction [Dexamethasone results in increased apoptotic process], in Killer Cells, Natural, Cells, Cultured (PMID 8132215)
- Dactinomycin promotes the reaction [Dexamethasone results in increased apoptotic process], in T-Lymphocytes, Cytotoxic, Cells, Cultured (PMID 8132215)
- Dactinomycin results in increased apoptotic process, in Cell Line, Tumor (PMID 8485807)
- Dactinomycin results in increased apoptotic process, in Mast Cells, Cell Line (PMID 9378990)
- diethyl maleate promotes the reaction [[Dactinomycin co-treated with TNF protein] results in increased apoptotic process], in Hepatocytes, Cells, Cultured (PMID 9797379)
- [FAS co-treated with Dactinomycin] affects apoptotic process, in Mast Cells (PMID 9378990)
- Nitric Oxide inhibits the reaction [[TNF protein co-treated with Dactinomycin] results in increased apoptotic process], in Hepatocytes, Cells, Cultured (PMID 10358093)
- ORM1 inhibits the reaction [[Dactinomycin co-treated with TNF] results in increased apoptotic process], in Hepatocytes (PMID 9317155)
- SERPINA1 inhibits the reaction [[Dactinomycin co-treated with TNF] results in increased apoptotic process], in Hepatocytes (PMID 9317155)
- [TNF protein co-treated with Dactinomycin] results in increased apoptotic process, in Hepatocytes, Cells, Cultured (PMID 10358093, 10675359)
- Dactinomycin inhibits the reaction [1-Methyl-4-phenylpyridinium results in increased cell death], in Embryonic Structures, Mesencephalon, Neurons, Hybridomas (PMID 10486196)
- Dactinomycin results in decreased cell death, in Embryonic Structures, Cells, Cultured (PMID 2153551)
- Dactinomycin results in increased cell death, in Cerebellum (PMID 1349631)
- Dactinomycin results in increased nucleic acid phosphodiester bond hydrolysis, in Cell Line, Tumor (PMID 8694823)
- Dactinomycin results in increased nucleic acid phosphodiester bond hydrolysis (PMID 2164630)
- 5-nitro-2-(3-phenylpropylamino)benzoic acid inhibits the reaction [[TNF protein co-treated with Dactinomycin] results in increased positive regulation of apoptotic process], in Hepatocytes, Cell Line (PMID 10783394)
- Barium inhibits the reaction [[TNF protein co-treated with Dactinomycin] results in increased positive regulation of apoptotic process], in Hepatocytes, Cell Line (PMID 10783394)
- Dactinomycin results in increased positive regulation of apoptotic process, in Colon, Cell Line, Tumor (PMID 9525472)
- Dactinomycin results in increased positive regulation of apoptotic process, in Macrophages, Cell Line (PMID 26670606)
- Dactinomycin results in increased positive regulation of apoptotic process, in Bone Marrow, Macrophages, Cells, Cultured (PMID 26670606)
- fenamic acid inhibits the reaction [[TNF protein co-treated with Dactinomycin] results in increased positive regulation of apoptotic process], in Hepatocytes, Cell Line (PMID 10783394)
- IGF1 protein inhibits the reaction [Dactinomycin results in increased positive regulation of apoptotic process], in Colon, Cell Line, Tumor (PMID 9525472)
- Quinine inhibits the reaction [[TNF protein co-treated with Dactinomycin] results in increased positive regulation of apoptotic process], in Hepatocytes, Cell Line (PMID 10783394)
- [TNF protein co-treated with Dactinomycin] results in increased positive regulation of apoptotic process, in Hepatocytes, Cell Line (PMID 10783394)
- Dactinomycin results in increased positive regulation of release of cytochrome c from mitochondria, in Macrophages, Cell Line (PMID 26670606)
- Dactinomycin results in increased positive regulation of release of cytochrome c from mitochondria, in Bone Marrow, Macrophages, Cells, Cultured (PMID 26670606)
- Dactinomycin results in increased replication-born double-strand break repair via sister chromatid exchange, in Bone Marrow (PMID 6409956)
- Dactinomycin inhibits the reaction [Rosiglitazone inhibits the reaction [15-Hydroxy-11 alpha,9 alpha-(epoxymethano)prosta-5,13-dienoic Acid results in increased vasoconstriction]], in Mesenteric Arteries (PMID 21156825)
- Dactinomycin inhibits the reaction [Telmisartan inhibits the reaction [15-Hydroxy-11 alpha,9 alpha-(epoxymethano)prosta-5,13-dienoic Acid results in increased vasoconstriction]], in Mesenteric Arteries (PMID 21156825)
